# PKD2-FPC complex

Organism: Homo sapiens
Source: CORUM
Cell line: epithelium, kidney, heart muscle
Purification: coimmunoprecipitation; pull down
Reference: PMID 17008358

The study shows that fibrocystin is another partner of PC2, which functionally up-regulates its channel function through KIF3B. Interestingly, although KIF3B directly binds PC2, it has no significant effect on PC2 channel function, indicating that it primarily serves as a linker protein.

Subunits (2):
- PKD2 (polycystin 2, transient receptor potential cation channel): Polycystin-2
- PKHD1 (PKHD1 ciliary IPT domain containing fibrocystin/polyductin): Fibrocystin

Functions: monoatomic ion channel activity; cilium; monoatomic cation transport; intracellular monoatomic ion homeostasis
Disease: PKD2-FPC complex is involved in polycystic kidney disease (PKD).
